# Dapdiamide C
KEGG compound C20964
Also called: 3-{[(2E)-4-Amino-4-oxobut-2-enoyl]amino}-L-alanyl-L-leucine

Properties
* Formula: C13H22N4O5
* Exact mass: 314.1590
* Mol weight: 314.34

Reactions
* ATP + 3-{[(2E)-4-Amino-4-oxobut-2-enoyl]amino}-L-alanine + L-Leucine <=> ADP + Orthophosphate + Dapdiamide C (R10944, EC 6.3.2.47)

Pathways
* Biosynthesis of various antibiotics (map00998)
* Metabolic pathways (map01100)
* Biosynthesis of secondary metabolites (map01110)

Modules
* Dapdiamides biosynthesis, L-2,3-diaminopropanoate => dapdiamide A/B/C (M00904)

Classification
* Secondary metabolites in pathway maps [br08011.html] > Biosynthetic pathways and modules of secondary metabolites

Cross-references
* PubChem: 254741425
